1-Chloro-2-methylpropene
KEGG compound C19206
Also called: 1-Chloro-2-methyl-1-propene

[Properties]
  Formula: C4H7Cl
  Exact mass: 90.0236
  Mol weight: 90.55

[Cross-references]
  CAS: 513-37-1
  PubChem: 124489878
  ChEBI: 82300
